imsidolimab
Type: antibody

Targets:
Interleukin-1 receptor-like 2 [IL36R] (antibody, binding; human; PMID 32884319)
Interleukin-36 receptor (antibody, binding; pKd 9.8; monkey)
Interleukin-36 receptor [IL36R|IL1RAP] (antibody, binding; pKd 10.1; human)